Sodium Fluoride (part 3 of 3)
Rattus norvegicus, Comparative Toxicogenomics Database, MeSH D012969

- [Sodium Fluoride affects metabolic process] which results in decreased abundance of 2,3-dihydro-3,5-dihydroxy-6-methyl-4H-pyran-4-one, in Serum (PMID 34089294)
- [Sodium Fluoride affects metabolic process] which results in decreased abundance of 2-hydroxy-4-methylpentanoic acid, in Serum (PMID 34089294)
- [Sodium Fluoride affects metabolic process] which results in decreased abundance of 4-Butyrolactone analog, in Serum (PMID 34089294)
- [Sodium Fluoride affects metabolic process] which results in decreased abundance of 5-aminovaleric acid, in Serum (PMID 34089294)
- [Sodium Fluoride affects metabolic process] which results in decreased abundance of Acetylcarnitine, in Serum (PMID 34089294)
- [Sodium Fluoride affects metabolic process] which results in decreased abundance of acylcarnitine, in Serum (PMID 34089294)
- [Sodium Fluoride affects metabolic process] which results in decreased abundance of Carnitine, in Serum (PMID 34089294)
- [Sodium Fluoride affects metabolic process] which results in decreased abundance of Citric Acid, in Serum (PMID 34089294)
- [Sodium Fluoride affects metabolic process] which results in decreased abundance of ethyl glucuronide, in Serum (PMID 34089294)
- [Sodium Fluoride affects metabolic process] which results in decreased abundance of gamma-Aminobutyric Acid analog, in Serum (PMID 34089294)
- [Sodium Fluoride affects metabolic process] which results in decreased abundance of Hydrocarbons, Chlorinated, in Serum (PMID 34089294)
- [Sodium Fluoride affects metabolic process] which results in decreased abundance of lauroylcarnitine, in Serum (PMID 34089294)
- [Sodium Fluoride affects metabolic process] which results in decreased abundance of myristoylcarnitine, in Serum (PMID 34089294)
- [Sodium Fluoride affects metabolic process] which results in decreased abundance of N-isovalerylglycine, in Serum (PMID 34089294)
- [Sodium Fluoride affects metabolic process] which results in decreased abundance of Palmitoylcarnitine, in Serum (PMID 34089294)
- [Sodium Fluoride affects metabolic process] which results in decreased abundance of phthalic anhydride, in Serum (PMID 34089294)
- [Sodium Fluoride affects metabolic process] which results in decreased abundance of Pyrrolidonecarboxylic Acid, in Serum (PMID 34089294)
- [Sodium Fluoride affects metabolic process] which results in decreased abundance of Sphingosine analog, in Serum (PMID 34089294)
- [Sodium Fluoride affects metabolic process] which results in decreased abundance of triphenylphosphine oxide, in Serum (PMID 34089294)
- [Sodium Fluoride affects metabolic process] which results in decreased abundance of ursodoxicoltaurine, in Serum (PMID 34089294)
- [Sodium Fluoride affects metabolic process] which results in decreased abundance of Veratrine, in Serum (PMID 34089294)
- [Sodium Fluoride affects metabolic process] which results in increased abundance of 13-hydroperoxy-9,11-octadecadienoic acid, in Serum (PMID 34089294)
- [Sodium Fluoride affects metabolic process] which results in increased abundance of 1-oleoyl lysophosphatidylcholine, in Serum (PMID 34089294)
- [Sodium Fluoride affects metabolic process] which results in increased abundance of 3-(indol-3-yl)propionic acid, in Serum (PMID 34089294)
- [Sodium Fluoride affects metabolic process] which results in increased abundance of 4,7,10,13,16,19-docosahexaenoic acid ethyl ester, in Serum (PMID 34089294)
- [Sodium Fluoride affects metabolic process] which results in increased abundance of Cholic Acid, in Serum (PMID 34089294)
- [Sodium Fluoride affects metabolic process] which results in increased abundance of Cortisone, in Serum (PMID 34089294)
- [Sodium Fluoride affects metabolic process] which results in increased abundance of Isocoumarins, in Serum (PMID 34089294)
- [Sodium Fluoride affects metabolic process] which results in increased abundance of isoquinoline, in Serum (PMID 34089294)
- [Sodium Fluoride affects metabolic process] which results in increased abundance of Limonins, in Serum (PMID 34089294)
- [Sodium Fluoride affects metabolic process] which results in increased abundance of Lysophosphatidylcholines, in Serum (PMID 34089294)
- [Sodium Fluoride affects metabolic process] which results in increased abundance of lysyl-tryptophyl-alpha-lysine, in Serum (PMID 34089294)
- [Sodium Fluoride affects metabolic process] which results in increased abundance of Oleic Acid, in Serum (PMID 34089294)
- [Sodium Fluoride affects metabolic process] which results in increased abundance of Peptides, in Serum (PMID 34089294)
- [Sodium Fluoride affects metabolic process] which results in increased abundance of Phloroglucinol analog, in Serum (PMID 34089294)
- [Sodium Fluoride affects metabolic process] which results in increased abundance of Phosphatidylcholines, in Serum (PMID 34089294)
- [Sodium Fluoride affects metabolic process] which results in increased abundance of Pregnanolone analog, in Serum (PMID 34089294)
- [Sodium Fluoride affects metabolic process] which results in increased abundance of Vitamin D analog, in Serum (PMID 34089294)
- Sodium Fluoride results in increased microglial cell activation, in CA1 Region, Hippocampal (PMID 35172196)
- Sodium Fluoride results in increased microglial cell activation, in CA2 Region, Hippocampal (PMID 35172196)
- Sodium Fluoride results in increased microglial cell activation, in CA3 Region, Hippocampal (PMID 35172196)
- Sodium Fluoride results in increased microglial cell activation, in Dentate Gyrus (PMID 35172196)
- [Sodium Fluoride results in increased microglial cell activation] which results in increased expression of AIF1 protein, in CA1 Region, Hippocampal (PMID 35172196)
- [Sodium Fluoride results in increased microglial cell activation] which results in increased expression of AIF1 protein, in CA2 Region, Hippocampal (PMID 35172196)
- [Sodium Fluoride results in increased microglial cell activation] which results in increased expression of AIF1 protein, in CA3 Region, Hippocampal (PMID 35172196)
- [Sodium Fluoride results in increased microglial cell activation] which results in increased expression of AIF1 protein, in Dentate Gyrus (PMID 35172196)
- Clofibrate inhibits the reaction [Sodium Fluoride results in increased microglial cell proliferation], in Cerebral Cortex, Microglia (PMID 31710167)
- Lisinopril inhibits the reaction [Sodium Fluoride results in increased microglial cell proliferation], in Cerebral Cortex, Microglia (PMID 31710167)
- Sodium Fluoride results in increased microglial cell proliferation, in Cerebral Cortex, Microglia (PMID 31710167)
- Sodium Fluoride results in increased micronucleus organization, in Erythrocytes (PMID 28089781)
- Sodium Fluoride affects mitochondrion organization, in CA1 Region, Hippocampal, Neurons, Mitochondria (PMID 35172196)
- Sodium Fluoride results in increased mitochondrion organization, in Kidney Tubules, Proximal (PMID 37105417)
- Sodium Fluoride affects motor behavior (PMID 27840156)
- Taurine inhibits the reaction [Sodium Fluoride affects motor behavior] (PMID 27840156)
- Sodium Fluoride promotes the reaction [sodium arsenite results in decreased negative gravitaxis] (PMID 28099871)
- Sodium Fluoride results in decreased negative gravitaxis (PMID 28099871)
- Sodium Fluoride results in increased negative regulation of enamel mineralization, in Mandible, Tooth (PMID 27257137)
- Ascorbic Acid inhibits the reaction [Sodium Fluoride results in increased negative regulation of glutathione peroxidase activity], in Liver (PMID 34089294)
- Plant Extracts inhibits the reaction [Sodium Fluoride results in increased negative regulation of glutathione peroxidase activity], in Liver (PMID 34089294)
- protocatechuic acid methyl ester inhibits the reaction [Sodium Fluoride results in increased negative regulation of glutathione peroxidase activity], in Lung (PMID 29758312)
- Sodium Fluoride results in increased negative regulation of glutathione peroxidase activity, in Lung (PMID 29758312)
- Sodium Fluoride results in increased negative regulation of glutathione peroxidase activity, in Liver (PMID 34089294)
- Sodium Fluoride results in increased negative regulation of long-term synaptic potentiation, in CA1 Region, Hippocampal (PMID 30273629)
- alpha-Tocopherol inhibits the reaction [Sodium Fluoride results in increased negative regulation of superoxide dismutase activity], in Spermatozoa (PMID 21089161)
- Ascorbic Acid inhibits the reaction [Sodium Fluoride results in increased negative regulation of superoxide dismutase activity], in Liver (PMID 34089294)
- Plant Extracts inhibits the reaction [Sodium Fluoride results in increased negative regulation of superoxide dismutase activity], in Liver (PMID 34089294)
- protocatechuic acid methyl ester inhibits the reaction [Sodium Fluoride results in increased negative regulation of superoxide dismutase activity], in Lung (PMID 29758312)
- Sodium Fluoride results in increased negative regulation of superoxide dismutase activity, in Spermatozoa (PMID 21089161)
- Sodium Fluoride results in increased negative regulation of superoxide dismutase activity, in Lung (PMID 29758312)
- Sodium Fluoride results in increased negative regulation of superoxide dismutase activity, in Liver (PMID 34089294)
- Sodium Fluoride inhibits the reaction [Triclosan results in increased negative regulation of thyroid hormone generation], in Serum (PMID 29323457)
- Sodium Fluoride inhibits the reaction [[Triclosan results in increased negative regulation of thyroid hormone generation] which results in decreased secretion of Thyroxine], in Serum (PMID 29323457)
- Diethylnitrosamine promotes the reaction [[Sodium Fluoride results in increased abundance of Fluorides] which results in increased nitric oxide biosynthetic process], in Liver (PMID 30920066)
- Diethylnitrosamine promotes the reaction [[Sodium Fluoride results in increased abundance of Fluorides] which results in increased nitric oxide biosynthetic process], in Kidney (PMID 30920066)
- [Sodium Fluoride results in increased abundance of Fluorides] promotes the reaction [Diethylnitrosamine results in increased nitric oxide biosynthetic process], in Liver (PMID 30920066)
- [Sodium Fluoride results in increased abundance of Fluorides] promotes the reaction [Diethylnitrosamine results in increased nitric oxide biosynthetic process], in Kidney (PMID 30920066)
- [Sodium Fluoride results in increased abundance of Fluorides] which results in increased nitric oxide biosynthetic process, in Liver (PMID 30920066)
- [Sodium Fluoride results in increased abundance of Fluorides] which results in increased nitric oxide biosynthetic process, in Kidney (PMID 30920066)
- Clofibrate inhibits the reaction [[Sodium Fluoride affects nitric oxide metabolic process] which results in increased abundance of Nitric Oxide], in Brain (PMID 31710167)
- Lisinopril inhibits the reaction [[Sodium Fluoride affects nitric oxide metabolic process] which results in increased abundance of Nitric Oxide], in Brain (PMID 31710167)
- Sodium Fluoride affects nitric oxide metabolic process, in Brain (PMID 31710167)
- [Sodium Fluoride affects nitric oxide metabolic process] which results in increased abundance of Nitric Oxide, in Brain (PMID 31710167)
- Sodium Fluoride results in increased nucleus disassembly, in Liver (PMID 28089781)
- Sodium Fluoride results in increased osteoclast proliferation, in Femur (PMID 25132241)
- [sodium arsenate results in increased abundance of Arsenic] inhibits the reaction [Sodium Fluoride results in increased oxidative phosphorylation], in Liver (PMID 36947368)
- Sodium Fluoride inhibits the reaction [[sodium arsenate results in increased abundance of Arsenic] which results in decreased oxidative phosphorylation], in Liver (PMID 36947368)
- Sodium Fluoride results in increased oxidative phosphorylation, in Liver (PMID 36947368)
- Hesperidin inhibits the reaction [Sodium Fluoride results in decreased phosphatidylinositol 3-kinase activity], in Brain (PMID 35413380)
- Sodium Fluoride results in decreased phosphatidylinositol 3-kinase activity, in Brain (PMID 35413380)
- Sodium Fluoride affects pigment biosynthetic process, in CA1 Region, Hippocampal, Neurons (PMID 35172196)
- [Sodium Fluoride affects pigment biosynthetic process] which results in increased abundance of Lipofuscin, in CA1 Region, Hippocampal, Neurons (PMID 35172196)
- Dietary Fats inhibits the reaction [Sodium Fluoride results in increased positive regulation of adenylate cyclase activity], in Heart (PMID 20074626)
- Parathion inhibits the reaction [Sodium Fluoride results in increased positive regulation of adenylate cyclase activity], in Liver (PMID 20074626)
- Sodium Fluoride results in increased positive regulation of adenylate cyclase activity, in Heart (PMID 20074626)
- Sodium Fluoride results in increased positive regulation of adenylate cyclase activity, in Liver (PMID 20074626)
- Sodium Fluoride results in increased positive regulation of adenylate cyclase activity, in Cerebellum (PMID 20074626)
- protocatechuic acid methyl ester inhibits the reaction [Sodium Fluoride results in increased positive regulation of apoptotic process], in Lung (PMID 29758312)
- Sodium Fluoride results in increased positive regulation of apoptotic process, in Lung (PMID 29758312)
- Sodium Fluoride results in increased positive regulation of apoptotic process, in Kidney (PMID 36736877)
- Sodium Selenite inhibits the reaction [Sodium Fluoride results in increased positive regulation of apoptotic process], in Kidney (PMID 36736877)
- [Sodium Fluoride results in increased positive regulation of collagen biosynthetic process] which results in increased positive regulation of bone development, in Bone and Bones (PMID 29447955)
- Sodium Fluoride results in increased positive regulation of bone resorption, in Bone and Bones (PMID 29447955)
- [Sodium Fluoride results in increased positive regulation of bone resorption] which results in increased secretion of collagen type I trimeric cross-linked peptide, in Serum (PMID 29447955)
- Sodium Fluoride results in increased positive regulation of collagen biosynthetic process, in Bone and Bones (PMID 29447955)
- protocatechuic acid methyl ester inhibits the reaction [Sodium Fluoride results in increased positive regulation of eosinophil extravasation], in Lung (PMID 29758312)
- Sodium Fluoride results in increased positive regulation of eosinophil extravasation, in Lung (PMID 29758312)
- Sodium Fluoride results in increased positive regulation of ERK1 and ERK2 cascade, in Hippocampus (PMID 30273629)
- protocatechuic acid methyl ester inhibits the reaction [Sodium Fluoride results in increased positive regulation of extracellular matrix constituent secretion], in Lung (PMID 29758312)
- Sodium Fluoride results in increased positive regulation of extracellular matrix constituent secretion, in Lung (PMID 29758312)
- Sodium Fluoride results in increased positive regulation of lipid metabolic process, in Kidney (PMID 36736877)
- Sodium Selenite inhibits the reaction [Sodium Fluoride results in increased positive regulation of lipid metabolic process], in Kidney (PMID 36736877)
- protocatechuic acid methyl ester inhibits the reaction [Sodium Fluoride results in increased positive regulation of lymphocyte chemotaxis], in Lung (PMID 29758312)
- Sodium Fluoride results in increased positive regulation of lymphocyte chemotaxis, in Lung (PMID 29758312)
- protocatechuic acid methyl ester inhibits the reaction [Sodium Fluoride results in increased positive regulation of macrophage chemotaxis], in Lung (PMID 29758312)
- Sodium Fluoride results in increased positive regulation of macrophage chemotaxis, in Lung (PMID 29758312)
- protocatechuic acid methyl ester inhibits the reaction [Sodium Fluoride results in increased positive regulation of mast cell chemotaxis], in Lung (PMID 29758312)
- Sodium Fluoride results in increased positive regulation of mast cell chemotaxis, in Lung (PMID 29758312)
- Sodium Fluoride results in increased positive regulation of microglial cell activation, in Hippocampus (PMID 30273629)
- alpha-Tocopherol inhibits the reaction [Sodium Fluoride results in increased positive regulation of NAD(P)H oxidase activity], in Spermatozoa (PMID 21089161)
- alpha-Tocopherol inhibits the reaction [[Sodium Fluoride results in increased positive regulation of NAD(P)H oxidase activity] which results in increased abundance of Reactive Oxygen Species], in Spermatozoa (PMID 21089161)
- Sodium Fluoride results in increased positive regulation of NAD(P)H oxidase activity, in Spermatozoa (PMID 21089161)
- [Sodium Fluoride results in increased positive regulation of NAD(P)H oxidase activity] which results in increased abundance of Reactive Oxygen Species, in Spermatozoa (PMID 21089161)
- Sodium Fluoride results in increased positive regulation of neuron apoptotic process, in Hippocampus (PMID 30273629)
- protocatechuic acid methyl ester inhibits the reaction [Sodium Fluoride results in increased positive regulation of neutrophil extravasation], in Lung (PMID 29758312)
- Sodium Fluoride results in increased positive regulation of neutrophil extravasation, in Lung (PMID 29758312)
- Sodium Fluoride results in increased positive regulation of p38MAPK cascade, in Hippocampus (PMID 30273629)
- diphenyleneiodonium inhibits the reaction [Sodium Fluoride results in increased positive regulation of reactive oxygen species biosynthetic process], in Spermatozoa (PMID 21089161)
- protocatechuic acid methyl ester inhibits the reaction [Sodium Fluoride results in increased positive regulation of reactive oxygen species biosynthetic process], in Lung (PMID 29758312)
- Sodium Fluoride results in increased positive regulation of reactive oxygen species biosynthetic process, in Spermatozoa (PMID 21089161)
- Sodium Fluoride results in increased positive regulation of reactive oxygen species biosynthetic process, in Lung (PMID 29758312)
- Sodium Fluoride results in increased positive regulation of reactive oxygen species biosynthetic process, in Kidney (PMID 36736877)
- Sodium Selenite inhibits the reaction [Sodium Fluoride results in increased positive regulation of reactive oxygen species biosynthetic process], in Kidney (PMID 36736877)
- protocatechuic acid methyl ester inhibits the reaction [Sodium Fluoride results in increased positive regulation of vascular permeability], in Lung (PMID 29758312)
- Sodium Fluoride results in increased positive regulation of vascular permeability, in Lung (PMID 29758312)
- Sodium Fluoride affects potassium ion homeostasis, in Serum (PMID 37105417)
- [Sodium Fluoride affects potassium ion homeostasis] which results in increased abundance of Potassium, in Serum (PMID 37105417)
- Sodium Fluoride affects progesterone metabolic process, in Serum (PMID 24071475)
- Sodium Fluoride affects prostaglandin biosynthetic process, in Hippocampus (PMID 31175943)
- Sodium Fluoride affects prostaglandin biosynthetic process, in Cerebellum (PMID 31175943)
- [Sodium Fluoride affects prostaglandin biosynthetic process] which results in decreased abundance of Dinoprostone, in Cerebellum (PMID 31175943)
- [Sodium Fluoride affects prostaglandin biosynthetic process] which results in increased abundance of Dinoprostone, in Hippocampus (PMID 31175943)
- Acetylcysteine promotes the reaction [[Sodium Fluoride results in increased protein localization to nucleus] which affects the localization of NFE2L2 protein], in Testis, Cell Nucleus (PMID 30633982)
- Sodium Fluoride promotes the reaction [[Acetylcysteine results in increased protein localization to nucleus] which affects the localization of NFE2L2 protein], in Testis, Cell Nucleus (PMID 30633982)
- Sodium Fluoride results in increased protein localization to nucleus, in Testis, Cell Nucleus (PMID 30633982)
- [Sodium Fluoride results in increased protein localization to nucleus] which affects the localization of NFE2L2 protein, in Testis, Cell Nucleus (PMID 30633982)
- Clofibrate inhibits the reaction [Sodium Fluoride results in increased protein oxidation], in Brain (PMID 31710167)
- Lisinopril inhibits the reaction [Sodium Fluoride results in increased protein oxidation], in Brain (PMID 31710167)
- protocatechuic acid methyl ester inhibits the reaction [Sodium Fluoride results in increased protein oxidation], in Lung (PMID 29758312)
- Sodium Fluoride results in increased protein oxidation, in Lung (PMID 29758312)
- Sodium Fluoride results in increased protein oxidation, in Brain (PMID 31710167)
- [bisphenol A diglycidyl ether co-treated with Hesperidin] inhibits the reaction [[Sodium Fluoride results in increased abundance of Fluorides] which results in decreased psychomotor behavior] (PMID 32627286)
- Hesperidin inhibits the reaction [[Sodium Fluoride results in increased abundance of Fluorides] which results in decreased psychomotor behavior] (PMID 32627286)
- [Sodium Fluoride results in increased abundance of Fluorides] which results in decreased psychomotor behavior (PMID 32627286)
- Lycopene inhibits the reaction [Sodium Fluoride results in increased reactive oxygen species biosynthetic process], in Incisor (PMID 27871895)
- Sodium Fluoride results in increased reactive oxygen species biosynthetic process, in Incisor (PMID 27871895)
- [bisphenol A diglycidyl ether co-treated with Hesperidin] inhibits the reaction [[[Sodium Fluoride results in increased abundance of Fluorides] which affects reactive oxygen species metabolic process] which results in increased abundance of Reactive Oxygen Species], in Brain (PMID 32627286)
- [bisphenol A diglycidyl ether co-treated with Hesperidin] inhibits the reaction [[[Sodium Fluoride results in increased abundance of Fluorides] which affects reactive oxygen species metabolic process] which results in increased abundance of Reactive Oxygen Species], in Plasma (PMID 32627286)
- bisphenol A diglycidyl ether inhibits the reaction [[[Sodium Fluoride results in increased abundance of Fluorides] which affects reactive oxygen species metabolic process] which results in increased abundance of Reactive Oxygen Species], in Brain (PMID 32627286)
- Hesperidin inhibits the reaction [[[Sodium Fluoride results in increased abundance of Fluorides] which affects reactive oxygen species metabolic process] which results in increased abundance of Reactive Oxygen Species], in Brain (PMID 32627286)
- Hesperidin inhibits the reaction [[[Sodium Fluoride results in increased abundance of Fluorides] which affects reactive oxygen species metabolic process] which results in increased abundance of Reactive Oxygen Species], in Plasma (PMID 32627286)
- [Sodium Fluoride results in increased abundance of Fluorides] which affects reactive oxygen species metabolic process, in Brain (PMID 32627286)
- [Sodium Fluoride results in increased abundance of Fluorides] which affects reactive oxygen species metabolic process, in Plasma (PMID 32627286)
- [[Sodium Fluoride results in increased abundance of Fluorides] which affects reactive oxygen species metabolic process] which results in increased abundance of Reactive Oxygen Species, in Brain (PMID 32627286)
- [[Sodium Fluoride results in increased abundance of Fluorides] which affects reactive oxygen species metabolic process] which results in increased abundance of Reactive Oxygen Species, in Plasma (PMID 32627286)
- Sodium Fluoride affects regulation of heart rate, in Cardiovascular System (PMID 37105417)
- Sodium Fluoride affects regulation of ovarian follicle development, in Ovary (PMID 29323457)
- Sodium Fluoride inhibits the reaction [Triclosan affects regulation of ovarian follicle development], in Serum (PMID 29323457)
- [Sodium Fluoride co-treated with [sodium arsenate results in increased abundance of Arsenic]] results in increased release of cytochrome c from mitochondria, in Liver, Mitochondria (PMID 36947368)
- Sodium Fluoride inhibits the reaction [[sodium arsenate results in increased abundance of Arsenic] which results in increased release of cytochrome c from mitochondria], in Liver, Mitochondria (PMID 36947368)
- Sodium Fluoride results in increased release of cytochrome c from mitochondria, in Liver, Mitochondria (PMID 36947368)
- Sodium Fluoride results in decreased response to xenobiotic stimulus, in Genitalia, Female (PMID 29323457)
- Sodium Fluoride results in decreased response to xenobiotic stimulus, in Thyroid Gland (PMID 29323457)
- [Sodium Fluoride results in decreased response to xenobiotic stimulus] which results in decreased susceptibility to Triclosan, in Genitalia, Female (PMID 29323457)
- [Sodium Fluoride results in decreased response to xenobiotic stimulus] which results in decreased susceptibility to Triclosan, in Thyroid Gland (PMID 29323457)
- [[sodium arsenite results in increased abundance of Arsenic] co-treated with [Sodium Fluoride results in increased abundance of Fluorides]] affects righting reflex (PMID 33609566)
- [Sodium Fluoride co-treated with [sodium arsenate results in increased abundance of Arsenic]] results in decreased succinate dehydrogenase activity, in Liver (PMID 36947368)
- Sodium Fluoride inhibits the reaction [[sodium arsenate results in increased abundance of Arsenic] which results in decreased succinate dehydrogenase activity], in Liver (PMID 36947368)
- Ascorbic Acid inhibits the reaction [Sodium Fluoride results in decreased superoxide dismutase activity], in Brain (PMID 22870923)
- [Clofibrate co-treated with Sodium Fluoride] results in increased superoxide dismutase activity, in Brain (PMID 31710167)
- Diethylnitrosamine promotes the reaction [[Sodium Fluoride results in increased abundance of Fluorides] which results in decreased superoxide dismutase activity], in Liver (PMID 30920066)
- Hesperidin inhibits the reaction [Sodium Fluoride results in decreased superoxide dismutase activity], in Brain (PMID 35413380)
- [Lisinopril co-treated with Sodium Fluoride] results in increased superoxide dismutase activity, in Brain (PMID 31710167)
- Quercetin inhibits the reaction [Sodium Fluoride results in decreased superoxide dismutase activity], in Brain (PMID 22870923)
- Quercetin inhibits the reaction [Sodium Fluoride results in decreased superoxide dismutase activity], in Prefrontal Cortex (PMID 39613240)
- Sodium Fluoride results in decreased superoxide dismutase activity, in Brain (PMID 22870923, 35413380)
- Sodium Fluoride results in decreased superoxide dismutase activity, in Hypothalamus (PMID 27840156)
- Sodium Fluoride results in decreased superoxide dismutase activity, in Cerebrum (PMID 27840156)
- Sodium Fluoride results in decreased superoxide dismutase activity, in Cerebellum (PMID 27840156)
- Sodium Fluoride results in decreased superoxide dismutase activity, in Prefrontal Cortex (PMID 39613240)
- [Sodium Fluoride results in increased abundance of Fluorides] promotes the reaction [Diethylnitrosamine results in decreased superoxide dismutase activity], in Liver (PMID 30920066)
- [Sodium Fluoride results in increased abundance of Fluorides] promotes the reaction [Diethylnitrosamine results in decreased superoxide dismutase activity], in Kidney (PMID 30920066)
- [Sodium Fluoride results in increased abundance of Fluorides] which results in decreased superoxide dismutase activity, in Liver (PMID 30920066)
- [Sodium Fluoride results in increased abundance of Fluorides] which results in decreased superoxide dismutase activity, in Kidney (PMID 30920066)
- Taurine inhibits the reaction [Sodium Fluoride results in decreased superoxide dismutase activity], in Hypothalamus (PMID 27840156)
- Taurine inhibits the reaction [Sodium Fluoride results in decreased superoxide dismutase activity], in Cerebrum (PMID 27840156)
- Taurine inhibits the reaction [Sodium Fluoride results in decreased superoxide dismutase activity], in Cerebellum (PMID 27840156)
- Acetylcysteine inhibits the reaction [Sodium Fluoride results in decreased testosterone biosynthetic process], in Testis (PMID 30633982)
- Sodium Fluoride results in decreased testosterone biosynthetic process, in Serum (PMID 30633982)
- Sodium Fluoride results in decreased testosterone biosynthetic process, in Testis (PMID 30633982)
- Sodium Fluoride inhibits the reaction [Glucose results in increased translation], in Testis, Spermatids (PMID 7251582)
- Diethylnitrosamine promotes the reaction [[Sodium Fluoride results in increased abundance of Fluorides] which results in increased urea cycle], in Serum (PMID 30920066)
- [Sodium Fluoride results in increased abundance of Fluorides] promotes the reaction [Diethylnitrosamine results in increased urea cycle], in Serum (PMID 30920066)
- [Sodium Fluoride results in increased abundance of Fluorides] which results in increased urea cycle, in Serum (PMID 30920066)
- Sodium Fluoride results in decreased uterine epithelium development, in Endometrium (PMID 29323457)
- Sodium Fluoride results in increased vacuole organization, in Kidney Tubules, Epithelial Cells (PMID 37105417)
- Isoflurane inhibits the reaction [Sodium Fluoride results in increased vasodilation], in Coronary Vessels (PMID 7586449)
- Sodium Fluoride results in increased vasodilation, in Coronary Vessels (PMID 7586449)
- Sodium Fluoride affects visual learning (PMID 35172196)
